Vitexin (cpd01038) in ModelSEED biochemistry

formula C21H18O10, charge -2, mass 431.0; SMILES O=c1cc(-c2ccc(O)cc2)oc2c([C@@H]3O[C@H](CO)[C@@H](O)[C@H](O)[C@H]3O)c([O-])cc([O-])c12; InChIKey SGEWCQFRYRRZDC-VPRICQMDSA-L

Synonyms: (1S)-1,5-anhydro-1-[5-hydroxy-2-(4-hydroxyphenyl)-7-oxido-4-oxo-4H-chromen-8-yl]-D-glucitol; 8C-hexosyl apigenin; Apigenin 8-C-glucoside; apigenin 8-C-glucoside; vitexin anion; vitexin-7-olate anion; vitexin-7-olate(1-)

KEGG C01460; MetaCyc VITEXIN; ChEBI 57963

Formed in:
- UDP + Flavosativaside => UDP-glucose + H+ + Vitexin (rxn02544, EC 2.4.1.105)
- Apigenin => Vitexin (rxn04637)
- 8-C-Glucosylnaringenin => 4 H+ + Vitexin (rxn11516)
- UDP + Flavosativaside => H+ + Vitexin + UDP-GLUCOSE (rxn27442, EC 2.4.1.105)
- C-glucosyl-2-hydroxyflavanone <=> H2O + 2 H+ + Vitexin (rxn42133)
- UDP-glucose + Apigenin => UDP + 2 H+ + Vitexin (rxn47531)
Consumed in:
- Vitexin => Vitexin 2''-rhamnoside (rxn04638)
- Vitexin + UDP-L-rhamnose <=> UDP + H+ + Vitexin 2''-rhamnoside (rxn45837)